# The Cell Membrane Permeant Polymer (CMPP) Family (TC 2.B.47)

Transporter Classification Database family. Class 2: Electrochemical Potential-driven Transporters; subclass 2.B: Nonribosomally synthesized porters.

The Cell Membrane Permeant Polymer (CMPP) Family Unlike the majority of nanomaterials designed for cellular uptake via endocytic pathways, some of the functional nanoparticles and nanospheres directly enter the cytoplasm without overt biomembrane injuries. A water-soluble nanoaggregate composed of an amphiphilic random copolymer of 2-methacryloyloxyethyl phosphorylcholine (MPC) and n-butyl methacrylate (BMA), poly(MPC-random-BMA) (PMB), passes live cell membranes in an endocytosis-free manner. Goda et al. 2019 elaborated a pH perturbation assay that is sensitive to pore formation in cell membranes. Sensitivity originates from the detection of the smallest indicator H+ (H3O+) passed through the molecularly sized transmembrane pores upon challenge by exogenous reagents. Water-soluble PMB at the 30 mol % MPC unit (i.e., PMB30W) penetrated into the cytosol of model mammalian cells without proton leaks, in contrast to conventional cell-penetrating peptides, TAT and R8 as well as the surfactant, Triton X-100. Exposure to PMB30W allowed export of cytoplasmic lactate dehydrogenase out of the cells, indicating an alteration of cell membrane polarity by partitioning of amphiphilic PMB30W into the lipid bilayers. Nevertheless, the biomembrane alterations by PMB30W did not exhibit cytotoxicity (Goda et al. 2019).